Source: MiMeDB, the Microbial Metabolites Database

Reactions (main precursor => main product)
Uridine diphosphate-N-acetylglucosamine => Uridine 5'-diphosphate; enzyme: Protein-arginine N-acetylglucosaminyltransferase NleB2; found in 12 microbes, among them Escherichia coli, Salmonella enterica, Citrobacter rodentium; source RHEA

Reaction type: Transfer of a single N-acetylglucosamine